MNXR204529: reaction in the MetaNetX namespace

Reaction: CTP (MNXM1103718) + H(+) (MNXM1) + 1,2-di-(9Z-hexadecenoyl)-sn-glycero-3-phosphate (MNXM66504) = diphosphate (MNXM11) + CDP-1,2-di-(9Z-hexadecenoyl)-sn-glycerol (MNXM1371750)
Mass and charge balanced.
Compounds:
- CTP (MNXM1103718; chebi:37563), C9H12N3O14P3, charge -4, SMILES NC1=NC(=O)N([C@@H]2O[C@H](COP(=O)([O-])OP(=O)([O-])OP(=O)([O-])[O-])[C@@H](O)[C@H]2O)C=C1
- H(+) (MNXM1; mnx:PROTON), H, charge 1, SMILES [H+]
- 1,2-di-(9Z-hexadecenoyl)-sn-glycero-3-phosphate (MNXM66504; chebi:74695), C35H63O8P, charge -2, SMILES CCCCCC/C=C\CCCCCCCC(=O)OC[C@H](COP(=O)([O-])[O-])OC(=O)CCCCCCC/C=C\CCCCCC
- diphosphate (MNXM11; chebi:33019), HO7P2, charge -3, SMILES [H]OP(=O)([O-])OP(=O)([O-])[O-]
- CDP-1,2-di-(9Z-hexadecenoyl)-sn-glycerol (MNXM1371750; slm:000741671), C44H75N3O15P2, charge -2, SMILES CCCCCC/C=C\CCCCCCCC(=O)OC[C@H](COP(=O)([O-])OP(=O)([O-])OC[C@H]1O[C@@H](N2C=CC(N)=NC2=O)[C@H](O)[C@@H]1O)OC(=O)CCCCCCC/C=C\CCCCCC

The same reaction in each source database:
- VMH DASYN161: h + CTP + 1,2-dihexadec-9-enoyl-sn-glycerol 3-phosphate => Diphosphate + CDP-1,2-dihexadec-9-enoylglycerol
